Reaction catalysed:
- heme b + 6 reduced [2Fe-2S]-[ferredoxin] + 3 O2 + 8 H(+) = biliverdin IXalpha + CO + Fe(2+) + 6 oxidized [2Fe-2S]-[ferredoxin] + 3 H2O
Rhea reactions: heme b + 6 reduced [2Fe-2S]-[ferredoxin] + 3 O2 + 8 H(+) = biliverdin IXalpha + CO + Fe(2+) + 6 oxidized [2Fe-2S]-[ferredoxin] + 3 H2O (RHEA:50232)

This is EC 1.14.15.20, heme oxygenase (biliverdin-producing, ferredoxin).
Class: Oxidoreductases (EC 1.-.-.-) > Acting on paired donors, with incorporation or reduction of molecular oxygen. The oxygen incorporated need not be derived from O2 (EC 1.14.-.-) > With reduced iron-sulfur protein as one donor, and incorporation of one atom of oxygen (EC 1.14.15.-)
Comments:
- The enzyme, found in plants, algae, and cyanobacteria, participates in the biosynthesis of phytochromobilin and phytobilins.
- The terminal oxygen atoms that are incorporated into the carbonyl groups of pyrrole rings A and B of biliverdin are derived from two separate oxygen molecules.
- The third oxygen molecule provides the oxygen atom that converts the alpha-carbon to CO.
- Unlike this enzyme, which uses ferredoxin as its electron donor, the electron source for the related mammalian enzyme (EC 1.14.14.18) is EC 1.6.2.4.
